BioModels MODEL1112100000: Jönsson2005_WUSCHELexpression_ShootApicalMeristem (part 19 of 29)

Publication: PMID 15961462

This is a Systems Biology Markup Language (SBML) file, generated by MathSBML 2.5.13 (4 May 2006) 13-May-2006 20:05:11.205513. SBML is a form of XML, and most XML files will not display properly in an internet browser. To view the contents of an XML file use the "Page Source" or equivalent button on you browser.

2484. Diffusion of Y from Cell 157 to Cell 170: Diffusible Wuschel Inhibitor in Cell 157 [Cell 157] => Diffusible Wuschel Inhibitor in Cell 170 [Cell 170]
   rate = Dy * (Y_157 + (-1) * Y_170)
2485. Diffusion of Y from Cell 158 to Cell 167: Diffusible Wuschel Inhibitor in Cell 158 [Cell 158] => Diffusible Wuschel Inhibitor in Cell 167 [Cell 167]
   rate = Dy * (Y_158 + (-1) * Y_167)
2486. Diffusion of Y from Cell 158 to Cell 168: Diffusible Wuschel Inhibitor in Cell 158 [Cell 158] => Diffusible Wuschel Inhibitor in Cell 168 [Cell 168]
   rate = Dy * (Y_158 + (-1) * Y_168)
2487. Diffusion of Y from Cell 158 to Cell 179: Diffusible Wuschel Inhibitor in Cell 158 [Cell 158] => Diffusible Wuschel Inhibitor in Cell 179 [Cell 179]
   rate = Dy * (Y_158 + (-1) * Y_179)
2488. Diffusion of Y from Cell 159 to Cell 170: Diffusible Wuschel Inhibitor in Cell 159 [Cell 159] => Diffusible Wuschel Inhibitor in Cell 170 [Cell 170]
   rate = Dy * (Y_159 + (-1) * Y_170)
2489. Diffusion of Y from Cell 159 to Cell 171: Diffusible Wuschel Inhibitor in Cell 159 [Cell 159] => Diffusible Wuschel Inhibitor in Cell 171 [Cell 171]
   rate = Dy * (Y_159 + (-1) * Y_171)
2490. Diffusion of Y from Cell 159 to Cell 181: Diffusible Wuschel Inhibitor in Cell 159 [Cell 159] => Diffusible Wuschel Inhibitor in Cell 181 [Cell 181]
   rate = Dy * (Y_159 + (-1) * Y_181)
2491. Diffusion of Y from Cell 159 to Cell 182: Diffusible Wuschel Inhibitor in Cell 159 [Cell 159] => Diffusible Wuschel Inhibitor in Cell 182 [Cell 182]
   rate = Dy * (Y_159 + (-1) * Y_182)
2492. Diffusion of Y from Cell 160 to Cell 161: Diffusible Wuschel Inhibitor in Cell 160 [Cell 160] => Diffusible Wuschel Inhibitor in Cell 161 [Cell 161]
   rate = Dy * (Y_160 + (-1) * Y_161)
2493. Diffusion of Y from Cell 160 to Cell 186: Diffusible Wuschel Inhibitor in Cell 160 [Cell 160] => Diffusible Wuschel Inhibitor in Cell 186 [Cell 186]
   rate = Dy * (Y_160 + (-1) * Y_186)
2494. Diffusion of Y from Cell 160 to Cell 188: Diffusible Wuschel Inhibitor in Cell 160 [Cell 160] => Diffusible Wuschel Inhibitor in Cell 188 [Cell 188]
   rate = Dy * (Y_160 + (-1) * Y_188)
2495. Diffusion of Y from Cell 161 to Cell 175: Diffusible Wuschel Inhibitor in Cell 161 [Cell 161] => Diffusible Wuschel Inhibitor in Cell 175 [Cell 175]
   rate = Dy * (Y_161 + (-1) * Y_175)
2496. Diffusion of Y from Cell 161 to Cell 186: Diffusible Wuschel Inhibitor in Cell 161 [Cell 161] => Diffusible Wuschel Inhibitor in Cell 186 [Cell 186]
   rate = Dy * (Y_161 + (-1) * Y_186)
2497. Diffusion of Y from Cell 161 to Cell 190: Diffusible Wuschel Inhibitor in Cell 161 [Cell 161] => Diffusible Wuschel Inhibitor in Cell 190 [Cell 190]
   rate = Dy * (Y_161 + (-1) * Y_190)
2498. Diffusion of Y from Cell 162 to Cell 166: Diffusible Wuschel Inhibitor in Cell 162 [Cell 162] => Diffusible Wuschel Inhibitor in Cell 166 [Cell 166]
   rate = Dy * (Y_162 + (-1) * Y_166)
2499. Diffusion of Y from Cell 162 to Cell 173: Diffusible Wuschel Inhibitor in Cell 162 [Cell 162] => Diffusible Wuschel Inhibitor in Cell 173 [Cell 173]
   rate = Dy * (Y_162 + (-1) * Y_173)
2500. Diffusion of Y from Cell 162 to Cell 183: Diffusible Wuschel Inhibitor in Cell 162 [Cell 162] => Diffusible Wuschel Inhibitor in Cell 183 [Cell 183]
   rate = Dy * (Y_162 + (-1) * Y_183)
2501. Diffusion of Y from Cell 162 to Cell 184: Diffusible Wuschel Inhibitor in Cell 162 [Cell 162] => Diffusible Wuschel Inhibitor in Cell 184 [Cell 184]
   rate = Dy * (Y_162 + (-1) * Y_184)
2502. Diffusion of Y from Cell 163 to Cell 165: Diffusible Wuschel Inhibitor in Cell 163 [Cell 163] => Diffusible Wuschel Inhibitor in Cell 165 [Cell 165]
   rate = Dy * (Y_163 + (-1) * Y_165)
2503. Diffusion of Y from Cell 163 to Cell 170: Diffusible Wuschel Inhibitor in Cell 163 [Cell 163] => Diffusible Wuschel Inhibitor in Cell 170 [Cell 170]
   rate = Dy * (Y_163 + (-1) * Y_170)
2504. Diffusion of Y from Cell 163 to Cell 180: Diffusible Wuschel Inhibitor in Cell 163 [Cell 163] => Diffusible Wuschel Inhibitor in Cell 180 [Cell 180]
   rate = Dy * (Y_163 + (-1) * Y_180)
2505. Diffusion of Y from Cell 164 to Cell 176: Diffusible Wuschel Inhibitor in Cell 164 [Cell 164] => Diffusible Wuschel Inhibitor in Cell 176 [Cell 176]
   rate = Dy * (Y_164 + (-1) * Y_176)
2506. Diffusion of Y from Cell 164 to Cell 188: Diffusible Wuschel Inhibitor in Cell 164 [Cell 164] => Diffusible Wuschel Inhibitor in Cell 188 [Cell 188]
   rate = Dy * (Y_164 + (-1) * Y_188)
2507. Diffusion of Y from Cell 164 to Cell 201: Diffusible Wuschel Inhibitor in Cell 164 [Cell 164] => Diffusible Wuschel Inhibitor in Cell 201 [Cell 201]
   rate = Dy * (Y_164 + (-1) * Y_201)
2508. Diffusion of Y from Cell 165 to Cell 169: Diffusible Wuschel Inhibitor in Cell 165 [Cell 165] => Diffusible Wuschel Inhibitor in Cell 169 [Cell 169]
   rate = Dy * (Y_165 + (-1) * Y_169)
2509. Diffusion of Y from Cell 165 to Cell 177: Diffusible Wuschel Inhibitor in Cell 165 [Cell 165] => Diffusible Wuschel Inhibitor in Cell 177 [Cell 177]
   rate = Dy * (Y_165 + (-1) * Y_177)
2510. Diffusion of Y from Cell 165 to Cell 180: Diffusible Wuschel Inhibitor in Cell 165 [Cell 165] => Diffusible Wuschel Inhibitor in Cell 180 [Cell 180]
   rate = Dy * (Y_165 + (-1) * Y_180)
2511. Diffusion of Y from Cell 166 to Cell 175: Diffusible Wuschel Inhibitor in Cell 166 [Cell 166] => Diffusible Wuschel Inhibitor in Cell 175 [Cell 175]
   rate = Dy * (Y_166 + (-1) * Y_175)
2512. Diffusion of Y from Cell 166 to Cell 183: Diffusible Wuschel Inhibitor in Cell 166 [Cell 166] => Diffusible Wuschel Inhibitor in Cell 183 [Cell 183]
   rate = Dy * (Y_166 + (-1) * Y_183)
2513. Diffusion of Y from Cell 167 to Cell 173: Diffusible Wuschel Inhibitor in Cell 167 [Cell 167] => Diffusible Wuschel Inhibitor in Cell 173 [Cell 173]
   rate = Dy * (Y_167 + (-1) * Y_173)
2514. Diffusion of Y from Cell 167 to Cell 174: Diffusible Wuschel Inhibitor in Cell 167 [Cell 167] => Diffusible Wuschel Inhibitor in Cell 174 [Cell 174]
   rate = Dy * (Y_167 + (-1) * Y_174)
2515. Diffusion of Y from Cell 167 to Cell 179: Diffusible Wuschel Inhibitor in Cell 167 [Cell 167] => Diffusible Wuschel Inhibitor in Cell 179 [Cell 179]
   rate = Dy * (Y_167 + (-1) * Y_179)
2516. Diffusion of Y from Cell 168 to Cell 169: Diffusible Wuschel Inhibitor in Cell 168 [Cell 168] => Diffusible Wuschel Inhibitor in Cell 169 [Cell 169]
   rate = Dy * (Y_168 + (-1) * Y_169)
2517. Diffusion of Y from Cell 168 to Cell 179: Diffusible Wuschel Inhibitor in Cell 168 [Cell 168] => Diffusible Wuschel Inhibitor in Cell 179 [Cell 179]
   rate = Dy * (Y_168 + (-1) * Y_179)
2518. Diffusion of Y from Cell 169 to Cell 177: Diffusible Wuschel Inhibitor in Cell 169 [Cell 169] => Diffusible Wuschel Inhibitor in Cell 177 [Cell 177]
   rate = Dy * (Y_169 + (-1) * Y_177)
2519. Diffusion of Y from Cell 169 to Cell 179: Diffusible Wuschel Inhibitor in Cell 169 [Cell 169] => Diffusible Wuschel Inhibitor in Cell 179 [Cell 179]
   rate = Dy * (Y_169 + (-1) * Y_179)
2520. Diffusion of Y from Cell 169 to Cell 192: Diffusible Wuschel Inhibitor in Cell 169 [Cell 169] => Diffusible Wuschel Inhibitor in Cell 192 [Cell 192]
   rate = Dy * (Y_169 + (-1) * Y_192)
2521. Diffusion of Y from Cell 169 to Cell 193: Diffusible Wuschel Inhibitor in Cell 169 [Cell 169] => Diffusible Wuschel Inhibitor in Cell 193 [Cell 193]
   rate = Dy * (Y_169 + (-1) * Y_193)
2522. Diffusion of Y from Cell 170 to Cell 180: Diffusible Wuschel Inhibitor in Cell 170 [Cell 170] => Diffusible Wuschel Inhibitor in Cell 180 [Cell 180]
   rate = Dy * (Y_170 + (-1) * Y_180)
2523. Diffusion of Y from Cell 170 to Cell 181: Diffusible Wuschel Inhibitor in Cell 170 [Cell 170] => Diffusible Wuschel Inhibitor in Cell 181 [Cell 181]
   rate = Dy * (Y_170 + (-1) * Y_181)
2524. Diffusion of Y from Cell 171 to Cell 182: Diffusible Wuschel Inhibitor in Cell 171 [Cell 171] => Diffusible Wuschel Inhibitor in Cell 182 [Cell 182]
   rate = Dy * (Y_171 + (-1) * Y_182)
2525. Diffusion of Y from Cell 172 to Cell 176: Diffusible Wuschel Inhibitor in Cell 172 [Cell 172] => Diffusible Wuschel Inhibitor in Cell 176 [Cell 176]
   rate = Dy * (Y_172 + (-1) * Y_176)
2526. Diffusion of Y from Cell 172 to Cell 178: Diffusible Wuschel Inhibitor in Cell 172 [Cell 172] => Diffusible Wuschel Inhibitor in Cell 178 [Cell 178]
   rate = Dy * (Y_172 + (-1) * Y_178)
2527. Diffusion of Y from Cell 172 to Cell 185: Diffusible Wuschel Inhibitor in Cell 172 [Cell 172] => Diffusible Wuschel Inhibitor in Cell 185 [Cell 185]
   rate = Dy * (Y_172 + (-1) * Y_185)
2528. Diffusion of Y from Cell 173 to Cell 174: Diffusible Wuschel Inhibitor in Cell 173 [Cell 173] => Diffusible Wuschel Inhibitor in Cell 174 [Cell 174]
   rate = Dy * (Y_173 + (-1) * Y_174)
2529. Diffusion of Y from Cell 173 to Cell 184: Diffusible Wuschel Inhibitor in Cell 173 [Cell 173] => Diffusible Wuschel Inhibitor in Cell 184 [Cell 184]
   rate = Dy * (Y_173 + (-1) * Y_184)
2530. Diffusion of Y from Cell 173 to Cell 189: Diffusible Wuschel Inhibitor in Cell 173 [Cell 173] => Diffusible Wuschel Inhibitor in Cell 189 [Cell 189]
   rate = Dy * (Y_173 + (-1) * Y_189)
2531. Diffusion of Y from Cell 174 to Cell 179: Diffusible Wuschel Inhibitor in Cell 174 [Cell 174] => Diffusible Wuschel Inhibitor in Cell 179 [Cell 179]
   rate = Dy * (Y_174 + (-1) * Y_179)
2532. Diffusion of Y from Cell 174 to Cell 187: Diffusible Wuschel Inhibitor in Cell 174 [Cell 174] => Diffusible Wuschel Inhibitor in Cell 187 [Cell 187]
   rate = Dy * (Y_174 + (-1) * Y_187)
2533. Diffusion of Y from Cell 174 to Cell 189: Diffusible Wuschel Inhibitor in Cell 174 [Cell 174] => Diffusible Wuschel Inhibitor in Cell 189 [Cell 189]
   rate = Dy * (Y_174 + (-1) * Y_189)
2534. Diffusion of Y from Cell 175 to Cell 183: Diffusible Wuschel Inhibitor in Cell 175 [Cell 175] => Diffusible Wuschel Inhibitor in Cell 183 [Cell 183]
   rate = Dy * (Y_175 + (-1) * Y_183)
2535. Diffusion of Y from Cell 175 to Cell 190: Diffusible Wuschel Inhibitor in Cell 175 [Cell 175] => Diffusible Wuschel Inhibitor in Cell 190 [Cell 190]
   rate = Dy * (Y_175 + (-1) * Y_190)
2536. Diffusion of Y from Cell 175 to Cell 199: Diffusible Wuschel Inhibitor in Cell 175 [Cell 175] => Diffusible Wuschel Inhibitor in Cell 199 [Cell 199]
   rate = Dy * (Y_175 + (-1) * Y_199)
2537. Diffusion of Y from Cell 176 to Cell 185: Diffusible Wuschel Inhibitor in Cell 176 [Cell 176] => Diffusible Wuschel Inhibitor in Cell 185 [Cell 185]
   rate = Dy * (Y_176 + (-1) * Y_185)
2538. Diffusion of Y from Cell 176 to Cell 197: Diffusible Wuschel Inhibitor in Cell 176 [Cell 176] => Diffusible Wuschel Inhibitor in Cell 197 [Cell 197]
   rate = Dy * (Y_176 + (-1) * Y_197)
2539. Diffusion of Y from Cell 176 to Cell 201: Diffusible Wuschel Inhibitor in Cell 176 [Cell 176] => Diffusible Wuschel Inhibitor in Cell 201 [Cell 201]
   rate = Dy * (Y_176 + (-1) * Y_201)
2540. Diffusion of Y from Cell 177 to Cell 180: Diffusible Wuschel Inhibitor in Cell 177 [Cell 177] => Diffusible Wuschel Inhibitor in Cell 180 [Cell 180]
   rate = Dy * (Y_177 + (-1) * Y_180)
2541. Diffusion of Y from Cell 177 to Cell 193: Diffusible Wuschel Inhibitor in Cell 177 [Cell 177] => Diffusible Wuschel Inhibitor in Cell 193 [Cell 193]
   rate = Dy * (Y_177 + (-1) * Y_193)
2542. Diffusion of Y from Cell 177 to Cell 194: Diffusible Wuschel Inhibitor in Cell 177 [Cell 177] => Diffusible Wuschel Inhibitor in Cell 194 [Cell 194]
   rate = Dy * (Y_177 + (-1) * Y_194)
2543. Diffusion of Y from Cell 178 to Cell 185: Diffusible Wuschel Inhibitor in Cell 178 [Cell 178] => Diffusible Wuschel Inhibitor in Cell 185 [Cell 185]
   rate = Dy * (Y_178 + (-1) * Y_185)
2544. Diffusion of Y from Cell 178 to Cell 203: Diffusible Wuschel Inhibitor in Cell 178 [Cell 178] => Diffusible Wuschel Inhibitor in Cell 203 [Cell 203]
   rate = Dy * (Y_178 + (-1) * Y_203)
2545. Diffusion of Y from Cell 179 to Cell 187: Diffusible Wuschel Inhibitor in Cell 179 [Cell 179] => Diffusible Wuschel Inhibitor in Cell 187 [Cell 187]
   rate = Dy * (Y_179 + (-1) * Y_187)
2546. Diffusion of Y from Cell 179 to Cell 191: Diffusible Wuschel Inhibitor in Cell 179 [Cell 179] => Diffusible Wuschel Inhibitor in Cell 191 [Cell 191]
   rate = Dy * (Y_179 + (-1) * Y_191)
2547. Diffusion of Y from Cell 179 to Cell 192: Diffusible Wuschel Inhibitor in Cell 179 [Cell 179] => Diffusible Wuschel Inhibitor in Cell 192 [Cell 192]
   rate = Dy * (Y_179 + (-1) * Y_192)
2548. Diffusion of Y from Cell 180 to Cell 181: Diffusible Wuschel Inhibitor in Cell 180 [Cell 180] => Diffusible Wuschel Inhibitor in Cell 181 [Cell 181]
   rate = Dy * (Y_180 + (-1) * Y_181)
2549. Diffusion of Y from Cell 180 to Cell 194: Diffusible Wuschel Inhibitor in Cell 180 [Cell 180] => Diffusible Wuschel Inhibitor in Cell 194 [Cell 194]
   rate = Dy * (Y_180 + (-1) * Y_194)
2550. Diffusion of Y from Cell 180 to Cell 196: Diffusible Wuschel Inhibitor in Cell 180 [Cell 180] => Diffusible Wuschel Inhibitor in Cell 196 [Cell 196]
   rate = Dy * (Y_180 + (-1) * Y_196)
2551. Diffusion of Y from Cell 180 to Cell 204: Diffusible Wuschel Inhibitor in Cell 180 [Cell 180] => Diffusible Wuschel Inhibitor in Cell 204 [Cell 204]
   rate = Dy * (Y_180 + (-1) * Y_204)
2552. Diffusion of Y from Cell 181 to Cell 182: Diffusible Wuschel Inhibitor in Cell 181 [Cell 181] => Diffusible Wuschel Inhibitor in Cell 182 [Cell 182]
   rate = Dy * (Y_181 + (-1) * Y_182)
2553. Diffusion of Y from Cell 181 to Cell 196: Diffusible Wuschel Inhibitor in Cell 181 [Cell 181] => Diffusible Wuschel Inhibitor in Cell 196 [Cell 196]
   rate = Dy * (Y_181 + (-1) * Y_196)
2554. Diffusion of Y from Cell 181 to Cell 200: Diffusible Wuschel Inhibitor in Cell 181 [Cell 181] => Diffusible Wuschel Inhibitor in Cell 200 [Cell 200]
   rate = Dy * (Y_181 + (-1) * Y_200)
2555. Diffusion of Y from Cell 182 to Cell 200: Diffusible Wuschel Inhibitor in Cell 182 [Cell 182] => Diffusible Wuschel Inhibitor in Cell 200 [Cell 200]
   rate = Dy * (Y_182 + (-1) * Y_200)
2556. Diffusion of Y from Cell 183 to Cell 184: Diffusible Wuschel Inhibitor in Cell 183 [Cell 183] => Diffusible Wuschel Inhibitor in Cell 184 [Cell 184]
   rate = Dy * (Y_183 + (-1) * Y_184)
2557. Diffusion of Y from Cell 183 to Cell 195: Diffusible Wuschel Inhibitor in Cell 183 [Cell 183] => Diffusible Wuschel Inhibitor in Cell 195 [Cell 195]
   rate = Dy * (Y_183 + (-1) * Y_195)
2558. Diffusion of Y from Cell 183 to Cell 199: Diffusible Wuschel Inhibitor in Cell 183 [Cell 183] => Diffusible Wuschel Inhibitor in Cell 199 [Cell 199]
   rate = Dy * (Y_183 + (-1) * Y_199)
2559. Diffusion of Y from Cell 184 to Cell 189: Diffusible Wuschel Inhibitor in Cell 184 [Cell 184] => Diffusible Wuschel Inhibitor in Cell 189 [Cell 189]
   rate = Dy * (Y_184 + (-1) * Y_189)
2560. Diffusion of Y from Cell 184 to Cell 195: Diffusible Wuschel Inhibitor in Cell 184 [Cell 184] => Diffusible Wuschel Inhibitor in Cell 195 [Cell 195]
   rate = Dy * (Y_184 + (-1) * Y_195)
2561. Diffusion of Y from Cell 184 to Cell 202: Diffusible Wuschel Inhibitor in Cell 184 [Cell 184] => Diffusible Wuschel Inhibitor in Cell 202 [Cell 202]
   rate = Dy * (Y_184 + (-1) * Y_202)
2562. Diffusion of Y from Cell 185 to Cell 197: Diffusible Wuschel Inhibitor in Cell 185 [Cell 185] => Diffusible Wuschel Inhibitor in Cell 197 [Cell 197]
   rate = Dy * (Y_185 + (-1) * Y_197)
2563. Diffusion of Y from Cell 185 to Cell 203: Diffusible Wuschel Inhibitor in Cell 185 [Cell 185] => Diffusible Wuschel Inhibitor in Cell 203 [Cell 203]
   rate = Dy * (Y_185 + (-1) * Y_203)
2564. Diffusion of Y from Cell 185 to Cell 208: Diffusible Wuschel Inhibitor in Cell 185 [Cell 185] => Diffusible Wuschel Inhibitor in Cell 208 [Cell 208]
   rate = Dy * (Y_185 + (-1) * Y_208)
2565. Diffusion of Y from Cell 186 to Cell 188: Diffusible Wuschel Inhibitor in Cell 186 [Cell 186] => Diffusible Wuschel Inhibitor in Cell 188 [Cell 188]
   rate = Dy * (Y_186 + (-1) * Y_188)
2566. Diffusion of Y from Cell 186 to Cell 190: Diffusible Wuschel Inhibitor in Cell 186 [Cell 186] => Diffusible Wuschel Inhibitor in Cell 190 [Cell 190]
   rate = Dy * (Y_186 + (-1) * Y_190)
2567. Diffusion of Y from Cell 186 to Cell 198: Diffusible Wuschel Inhibitor in Cell 186 [Cell 186] => Diffusible Wuschel Inhibitor in Cell 198 [Cell 198]
   rate = Dy * (Y_186 + (-1) * Y_198)
2568. Diffusion of Y from Cell 187 to Cell 189: Diffusible Wuschel Inhibitor in Cell 187 [Cell 187] => Diffusible Wuschel Inhibitor in Cell 189 [Cell 189]
   rate = Dy * (Y_187 + (-1) * Y_189)
2569. Diffusion of Y from Cell 187 to Cell 191: Diffusible Wuschel Inhibitor in Cell 187 [Cell 187] => Diffusible Wuschel Inhibitor in Cell 191 [Cell 191]
   rate = Dy * (Y_187 + (-1) * Y_191)
2570. Diffusion of Y from Cell 187 to Cell 205: Diffusible Wuschel Inhibitor in Cell 187 [Cell 187] => Diffusible Wuschel Inhibitor in Cell 205 [Cell 205]
   rate = Dy * (Y_187 + (-1) * Y_205)
2571. Diffusion of Y from Cell 188 to Cell 198: Diffusible Wuschel Inhibitor in Cell 188 [Cell 188] => Diffusible Wuschel Inhibitor in Cell 198 [Cell 198]
   rate = Dy * (Y_188 + (-1) * Y_198)
2572. Diffusion of Y from Cell 188 to Cell 201: Diffusible Wuschel Inhibitor in Cell 188 [Cell 188] => Diffusible Wuschel Inhibitor in Cell 201 [Cell 201]
   rate = Dy * (Y_188 + (-1) * Y_201)
2573. Diffusion of Y from Cell 188 to Cell 218: Diffusible Wuschel Inhibitor in Cell 188 [Cell 188] => Diffusible Wuschel Inhibitor in Cell 218 [Cell 218]
   rate = Dy * (Y_188 + (-1) * Y_218)
2574. Diffusion of Y from Cell 189 to Cell 202: Diffusible Wuschel Inhibitor in Cell 189 [Cell 189] => Diffusible Wuschel Inhibitor in Cell 202 [Cell 202]
   rate = Dy * (Y_189 + (-1) * Y_202)
2575. Diffusion of Y from Cell 189 to Cell 205: Diffusible Wuschel Inhibitor in Cell 189 [Cell 189] => Diffusible Wuschel Inhibitor in Cell 205 [Cell 205]
   rate = Dy * (Y_189 + (-1) * Y_205)
2576. Diffusion of Y from Cell 190 to Cell 198: Diffusible Wuschel Inhibitor in Cell 190 [Cell 190] => Diffusible Wuschel Inhibitor in Cell 198 [Cell 198]
   rate = Dy * (Y_190 + (-1) * Y_198)
2577. Diffusion of Y from Cell 190 to Cell 199: Diffusible Wuschel Inhibitor in Cell 190 [Cell 190] => Diffusible Wuschel Inhibitor in Cell 199 [Cell 199]
   rate = Dy * (Y_190 + (-1) * Y_199)
2578. Diffusion of Y from Cell 190 to Cell 207: Diffusible Wuschel Inhibitor in Cell 190 [Cell 190] => Diffusible Wuschel Inhibitor in Cell 207 [Cell 207]
   rate = Dy * (Y_190 + (-1) * Y_207)
2579. Diffusion of Y from Cell 190 to Cell 215: Diffusible Wuschel Inhibitor in Cell 190 [Cell 190] => Diffusible Wuschel Inhibitor in Cell 215 [Cell 215]
   rate = Dy * (Y_190 + (-1) * Y_215)
2580. Diffusion of Y from Cell 191 to Cell 192: Diffusible Wuschel Inhibitor in Cell 191 [Cell 191] => Diffusible Wuschel Inhibitor in Cell 192 [Cell 192]
   rate = Dy * (Y_191 + (-1) * Y_192)
2581. Diffusion of Y from Cell 191 to Cell 205: Diffusible Wuschel Inhibitor in Cell 191 [Cell 191] => Diffusible Wuschel Inhibitor in Cell 205 [Cell 205]
   rate = Dy * (Y_191 + (-1) * Y_205)
2582. Diffusion of Y from Cell 191 to Cell 206: Diffusible Wuschel Inhibitor in Cell 191 [Cell 191] => Diffusible Wuschel Inhibitor in Cell 206 [Cell 206]
   rate = Dy * (Y_191 + (-1) * Y_206)
2583. Diffusion of Y from Cell 191 to Cell 216: Diffusible Wuschel Inhibitor in Cell 191 [Cell 191] => Diffusible Wuschel Inhibitor in Cell 216 [Cell 216]
   rate = Dy * (Y_191 + (-1) * Y_216)
2584. Diffusion of Y from Cell 192 to Cell 193: Diffusible Wuschel Inhibitor in Cell 192 [Cell 192] => Diffusible Wuschel Inhibitor in Cell 193 [Cell 193]
   rate = Dy * (Y_192 + (-1) * Y_193)
2585. Diffusion of Y from Cell 192 to Cell 206: Diffusible Wuschel Inhibitor in Cell 192 [Cell 192] => Diffusible Wuschel Inhibitor in Cell 206 [Cell 206]
   rate = Dy * (Y_192 + (-1) * Y_206)
2586. Diffusion of Y from Cell 193 to Cell 194: Diffusible Wuschel Inhibitor in Cell 193 [Cell 193] => Diffusible Wuschel Inhibitor in Cell 194 [Cell 194]
   rate = Dy * (Y_193 + (-1) * Y_194)
2587. Diffusion of Y from Cell 193 to Cell 206: Diffusible Wuschel Inhibitor in Cell 193 [Cell 193] => Diffusible Wuschel Inhibitor in Cell 206 [Cell 206]
   rate = Dy * (Y_193 + (-1) * Y_206)
2588. Diffusion of Y from Cell 194 to Cell 204: Diffusible Wuschel Inhibitor in Cell 194 [Cell 194] => Diffusible Wuschel Inhibitor in Cell 204 [Cell 204]
   rate = Dy * (Y_194 + (-1) * Y_204)
2589. Diffusion of Y from Cell 194 to Cell 206: Diffusible Wuschel Inhibitor in Cell 194 [Cell 194] => Diffusible Wuschel Inhibitor in Cell 206 [Cell 206]
   rate = Dy * (Y_194 + (-1) * Y_206)
2590. Diffusion of Y from Cell 195 to Cell 199: Diffusible Wuschel Inhibitor in Cell 195 [Cell 195] => Diffusible Wuschel Inhibitor in Cell 199 [Cell 199]
   rate = Dy * (Y_195 + (-1) * Y_199)
2591. Diffusion of Y from Cell 195 to Cell 202: Diffusible Wuschel Inhibitor in Cell 195 [Cell 195] => Diffusible Wuschel Inhibitor in Cell 202 [Cell 202]
   rate = Dy * (Y_195 + (-1) * Y_202)
2592. Diffusion of Y from Cell 195 to Cell 213: Diffusible Wuschel Inhibitor in Cell 195 [Cell 195] => Diffusible Wuschel Inhibitor in Cell 213 [Cell 213]
   rate = Dy * (Y_195 + (-1) * Y_213)
2593. Diffusion of Y from Cell 195 to Cell 222: Diffusible Wuschel Inhibitor in Cell 195 [Cell 195] => Diffusible Wuschel Inhibitor in Cell 222 [Cell 222]
   rate = Dy * (Y_195 + (-1) * Y_222)
2594. Diffusion of Y from Cell 196 to Cell 200: Diffusible Wuschel Inhibitor in Cell 196 [Cell 196] => Diffusible Wuschel Inhibitor in Cell 200 [Cell 200]
   rate = Dy * (Y_196 + (-1) * Y_200)
2595. Diffusion of Y from Cell 196 to Cell 204: Diffusible Wuschel Inhibitor in Cell 196 [Cell 196] => Diffusible Wuschel Inhibitor in Cell 204 [Cell 204]
   rate = Dy * (Y_196 + (-1) * Y_204)
2596. Diffusion of Y from Cell 196 to Cell 211: Diffusible Wuschel Inhibitor in Cell 196 [Cell 196] => Diffusible Wuschel Inhibitor in Cell 211 [Cell 211]
   rate = Dy * (Y_196 + (-1) * Y_211)
2597. Diffusion of Y from Cell 196 to Cell 214: Diffusible Wuschel Inhibitor in Cell 196 [Cell 196] => Diffusible Wuschel Inhibitor in Cell 214 [Cell 214]
   rate = Dy * (Y_196 + (-1) * Y_214)
2598. Diffusion of Y from Cell 197 to Cell 201: Diffusible Wuschel Inhibitor in Cell 197 [Cell 197] => Diffusible Wuschel Inhibitor in Cell 201 [Cell 201]
   rate = Dy * (Y_197 + (-1) * Y_201)
2599. Diffusion of Y from Cell 197 to Cell 208: Diffusible Wuschel Inhibitor in Cell 197 [Cell 197] => Diffusible Wuschel Inhibitor in Cell 208 [Cell 208]
   rate = Dy * (Y_197 + (-1) * Y_208)
2600. Diffusion of Y from Cell 197 to Cell 209: Diffusible Wuschel Inhibitor in Cell 197 [Cell 197] => Diffusible Wuschel Inhibitor in Cell 209 [Cell 209]
   rate = Dy * (Y_197 + (-1) * Y_209)
2601. Diffusion of Y from Cell 198 to Cell 215: Diffusible Wuschel Inhibitor in Cell 198 [Cell 198] => Diffusible Wuschel Inhibitor in Cell 215 [Cell 215]
   rate = Dy * (Y_198 + (-1) * Y_215)
2602. Diffusion of Y from Cell 198 to Cell 218: Diffusible Wuschel Inhibitor in Cell 198 [Cell 198] => Diffusible Wuschel Inhibitor in Cell 218 [Cell 218]
   rate = Dy * (Y_198 + (-1) * Y_218)
2603. Diffusion of Y from Cell 199 to Cell 207: Diffusible Wuschel Inhibitor in Cell 199 [Cell 199] => Diffusible Wuschel Inhibitor in Cell 207 [Cell 207]
   rate = Dy * (Y_199 + (-1) * Y_207)
2604. Diffusion of Y from Cell 199 to Cell 212: Diffusible Wuschel Inhibitor in Cell 199 [Cell 199] => Diffusible Wuschel Inhibitor in Cell 212 [Cell 212]
   rate = Dy * (Y_199 + (-1) * Y_212)
2605. Diffusion of Y from Cell 199 to Cell 222: Diffusible Wuschel Inhibitor in Cell 199 [Cell 199] => Diffusible Wuschel Inhibitor in Cell 222 [Cell 222]
   rate = Dy * (Y_199 + (-1) * Y_222)
2606. Diffusion of Y from Cell 200 to Cell 211: Diffusible Wuschel Inhibitor in Cell 200 [Cell 200] => Diffusible Wuschel Inhibitor in Cell 211 [Cell 211]
   rate = Dy * (Y_200 + (-1) * Y_211)
2607. Diffusion of Y from Cell 201 to Cell 209: Diffusible Wuschel Inhibitor in Cell 201 [Cell 201] => Diffusible Wuschel Inhibitor in Cell 209 [Cell 209]
   rate = Dy * (Y_201 + (-1) * Y_209)
2608. Diffusion of Y from Cell 201 to Cell 218: Diffusible Wuschel Inhibitor in Cell 201 [Cell 201] => Diffusible Wuschel Inhibitor in Cell 218 [Cell 218]
   rate = Dy * (Y_201 + (-1) * Y_218)
2609. Diffusion of Y from Cell 201 to Cell 220: Diffusible Wuschel Inhibitor in Cell 201 [Cell 201] => Diffusible Wuschel Inhibitor in Cell 220 [Cell 220]
   rate = Dy * (Y_201 + (-1) * Y_220)
2610. Diffusion of Y from Cell 202 to Cell 205: Diffusible Wuschel Inhibitor in Cell 202 [Cell 202] => Diffusible Wuschel Inhibitor in Cell 205 [Cell 205]
   rate = Dy * (Y_202 + (-1) * Y_205)
2611. Diffusion of Y from Cell 202 to Cell 210: Diffusible Wuschel Inhibitor in Cell 202 [Cell 202] => Diffusible Wuschel Inhibitor in Cell 210 [Cell 210]
   rate = Dy * (Y_202 + (-1) * Y_210)
2612. Diffusion of Y from Cell 202 to Cell 213: Diffusible Wuschel Inhibitor in Cell 202 [Cell 202] => Diffusible Wuschel Inhibitor in Cell 213 [Cell 213]
   rate = Dy * (Y_202 + (-1) * Y_213)
2613. Diffusion of Y from Cell 203 to Cell 208: Diffusible Wuschel Inhibitor in Cell 203 [Cell 203] => Diffusible Wuschel Inhibitor in Cell 208 [Cell 208]
   rate = Dy * (Y_203 + (-1) * Y_208)
2614. Diffusion of Y from Cell 203 to Cell 219: Diffusible Wuschel Inhibitor in Cell 203 [Cell 203] => Diffusible Wuschel Inhibitor in Cell 219 [Cell 219]
   rate = Dy * (Y_203 + (-1) * Y_219)
2615. Diffusion of Y from Cell 204 to Cell 206: Diffusible Wuschel Inhibitor in Cell 204 [Cell 204] => Diffusible Wuschel Inhibitor in Cell 206 [Cell 206]
   rate = Dy * (Y_204 + (-1) * Y_206)
2616. Diffusion of Y from Cell 204 to Cell 214: Diffusible Wuschel Inhibitor in Cell 204 [Cell 204] => Diffusible Wuschel Inhibitor in Cell 214 [Cell 214]
   rate = Dy * (Y_204 + (-1) * Y_214)
2617. Diffusion of Y from Cell 204 to Cell 217: Diffusible Wuschel Inhibitor in Cell 204 [Cell 204] => Diffusible Wuschel Inhibitor in Cell 217 [Cell 217]
   rate = Dy * (Y_204 + (-1) * Y_217)
2618. Diffusion of Y from Cell 205 to Cell 210: Diffusible Wuschel Inhibitor in Cell 205 [Cell 205] => Diffusible Wuschel Inhibitor in Cell 210 [Cell 210]
   rate = Dy * (Y_205 + (-1) * Y_210)
2619. Diffusion of Y from Cell 205 to Cell 216: Diffusible Wuschel Inhibitor in Cell 205 [Cell 205] => Diffusible Wuschel Inhibitor in Cell 216 [Cell 216]
   rate = Dy * (Y_205 + (-1) * Y_216)
2620. Diffusion of Y from Cell 205 to Cell 225: Diffusible Wuschel Inhibitor in Cell 205 [Cell 205] => Diffusible Wuschel Inhibitor in Cell 225 [Cell 225]
   rate = Dy * (Y_205 + (-1) * Y_225)
2621. Diffusion of Y from Cell 206 to Cell 216: Diffusible Wuschel Inhibitor in Cell 206 [Cell 206] => Diffusible Wuschel Inhibitor in Cell 216 [Cell 216]
   rate = Dy * (Y_206 + (-1) * Y_216)
2622. Diffusion of Y from Cell 206 to Cell 217: Diffusible Wuschel Inhibitor in Cell 206 [Cell 206] => Diffusible Wuschel Inhibitor in Cell 217 [Cell 217]
   rate = Dy * (Y_206 + (-1) * Y_217)
2623. Diffusion of Y from Cell 206 to Cell 221: Diffusible Wuschel Inhibitor in Cell 206 [Cell 206] => Diffusible Wuschel Inhibitor in Cell 221 [Cell 221]
   rate = Dy * (Y_206 + (-1) * Y_221)
2624. Diffusion of Y from Cell 207 to Cell 212: Diffusible Wuschel Inhibitor in Cell 207 [Cell 207] => Diffusible Wuschel Inhibitor in Cell 212 [Cell 212]
   rate = Dy * (Y_207 + (-1) * Y_212)
2625. Diffusion of Y from Cell 207 to Cell 215: Diffusible Wuschel Inhibitor in Cell 207 [Cell 207] => Diffusible Wuschel Inhibitor in Cell 215 [Cell 215]
   rate = Dy * (Y_207 + (-1) * Y_215)
2626. Diffusion of Y from Cell 208 to Cell 209: Diffusible Wuschel Inhibitor in Cell 208 [Cell 208] => Diffusible Wuschel Inhibitor in Cell 209 [Cell 209]
   rate = Dy * (Y_208 + (-1) * Y_209)
2627. Diffusion of Y from Cell 208 to Cell 219: Diffusible Wuschel Inhibitor in Cell 208 [Cell 208] => Diffusible Wuschel Inhibitor in Cell 219 [Cell 219]
   rate = Dy * (Y_208 + (-1) * Y_219)
2628. Diffusion of Y from Cell 208 to Cell 226: Diffusible Wuschel Inhibitor in Cell 208 [Cell 208] => Diffusible Wuschel Inhibitor in Cell 226 [Cell 226]
   rate = Dy * (Y_208 + (-1) * Y_226)
2629. Diffusion of Y from Cell 209 to Cell 220: Diffusible Wuschel Inhibitor in Cell 209 [Cell 209] => Diffusible Wuschel Inhibitor in Cell 220 [Cell 220]
   rate = Dy * (Y_209 + (-1) * Y_220)
2630. Diffusion of Y from Cell 209 to Cell 226: Diffusible Wuschel Inhibitor in Cell 209 [Cell 209] => Diffusible Wuschel Inhibitor in Cell 226 [Cell 226]
   rate = Dy * (Y_209 + (-1) * Y_226)
2631. Diffusion of Y from Cell 209 to Cell 227: Diffusible Wuschel Inhibitor in Cell 209 [Cell 209] => Diffusible Wuschel Inhibitor in Cell 227 [Cell 227]
   rate = Dy * (Y_209 + (-1) * Y_227)
2632. Diffusion of Y from Cell 210 to Cell 213: Diffusible Wuschel Inhibitor in Cell 210 [Cell 210] => Diffusible Wuschel Inhibitor in Cell 213 [Cell 213]
   rate = Dy * (Y_210 + (-1) * Y_213)
2633. Diffusion of Y from Cell 210 to Cell 224: Diffusible Wuschel Inhibitor in Cell 210 [Cell 210] => Diffusible Wuschel Inhibitor in Cell 224 [Cell 224]
   rate = Dy * (Y_210 + (-1) * Y_224)
2634. Diffusion of Y from Cell 210 to Cell 225: Diffusible Wuschel Inhibitor in Cell 210 [Cell 210] => Diffusible Wuschel Inhibitor in Cell 225 [Cell 225]
   rate = Dy * (Y_210 + (-1) * Y_225)
2635. Diffusion of Y from Cell 211 to Cell 214: Diffusible Wuschel Inhibitor in Cell 211 [Cell 211] => Diffusible Wuschel Inhibitor in Cell 214 [Cell 214]
   rate = Dy * (Y_211 + (-1) * Y_214)
2636. Diffusion of Y from Cell 212 to Cell 215: Diffusible Wuschel Inhibitor in Cell 212 [Cell 212] => Diffusible Wuschel Inhibitor in Cell 215 [Cell 215]
   rate = Dy * (Y_212 + (-1) * Y_215)
2637. Diffusion of Y from Cell 212 to Cell 222: Diffusible Wuschel Inhibitor in Cell 212 [Cell 212] => Diffusible Wuschel Inhibitor in Cell 222 [Cell 222]
   rate = Dy * (Y_212 + (-1) * Y_222)